phy
Bacillus subtilis 168, DBTBS 4.1

Genes
Genes Synonyms Direction Genome position Function COG ID
phy yzxA - 2150108..2151256 COG4247I

Operon evidence: Genome analysis
Reference: Roels S & Losick R (1995)

Promoters

No Data

Terminator

Terminator sequence Absolute position Position from stop codon Free energy [kcal/mol] Downstream of
AGAAAGCAGCTTGTGCAGCTGCTTTTTTCTATGAATA
     >>>>>>     <<<<<<
2150083..2150099
9..25
-10.3
phy
